A KEGG ortholog group

Reactions catalysed:
  L-Arabinonate <=> 2-Dehydro-3-deoxy-L-arabinonate + H2O (R02522)

Pathways:
  Ascorbate and aldarate metabolism (map00053)
  Metabolic pathways (map01100)

Functional classification:
  Enzymes > 4. Lyases > 4.2  Carbon-oxygen lyases > 4.2.1  Hydro-lyases > 4.2.1.25  L-arabinonate dehydratase

Name of this ortholog: L-arabonate dehydrase
KEGG ortholog K13875
Symbol: araC
EC: 4.2.1.25

Cross-references:
  COG: COG0129
  GO: 0050020

References:
  Moore RA et al. Contribution of gene loss to the pathogenic evolution of Burkholderia pseudomallei and Burkholderia mallei. Infect Immun 72:4172-87 (2004) doi:10.1128/IAI.72.7.4172-4187.2004
  Watanabe S et al. Identification and characterization of L-arabonate dehydratase, L-2-keto-3-deoxyarabonate dehydratase, and L-arabinolactonase involved in an alternative pathway of L-arabinose metabolism. Novel evolutionary insight into sugar metabolism. J Biol Chem 281:33521-36 (2006) doi:10.1074/jbc.M606727200
